Pathway figure: Updated Mechanisms of GCN5—The Monkey King of the Plant Kingdom in Plant Development and Resistance to Abiotic Stresses
Paper: Updated Mechanisms of GCN5—The Monkey King of the Plant Kingdom in Plant Development and Resistance to Abiotic Stresses. Lei Gan, et al. Cells. 2021 May;10(5):979. PMC8146787, F1

Caption: The roles and mechanisms of GCN5 in plant growth and development. In Arabidopsis, GCN5 plays different roles in the whole life cycle through different pathways. First, GCN5 interacts with ADA2b as a complex to regulate SPL3/SPL9 directly through histone acetylation to involve the juvenile-to-adult vegetative phase, which is independent of the pathway of miRNA156-SPLs action. Interestingly, GCN5 also regulates pri-miR156a expression positively. Then, a module made of GCN5, TAF1, and HD1 contributes to the photomorphogenesis and vegetative development of plants through delicate histone acetylation regulation, in which GCN5 and TAF1 function synergistically, and HD1 functions oppositely with them. HY5, the key photomorphogenesis factor is responsible for the recruitment of GCN5 and TAF1 in different ways. GCN5 interacts with HY5 genetically and functions in the same way in morphogenesis regulation. While TAF1 functions synergistically with HY5. RBCS-1A, CAB2, and IAA3 play different roles as target genes of histone acetyltransferase and histone deacetylase in this pathway. For root meristem development, GCN5, together with ADA2b, can increase transcripts of PLT1 and PLT2 by histone acetylation regulation to adjust the stem cells meristem, furthermore, ADA2b also functions independently of GCN5 to affect the stem cell niche maintenance. In rice, WOX11 can interact with ADA2b to recruit the GCN5 associated histone acetyltransferase complex and together regulate downstream PIN9, CSLF6, and other genes to facilitate the crown root meristem development. In trichome development, the GCN5-ADA2b complex regulates core genes GL1, GL2, and GL3 through histone acetylation modifications to mediate trichome initiation and branching. In the stem cuticular wax formation, GCN5 regulates the ECERIFERUM3 transcription by histone acetylation to influence cuticle membrane and wax biosynthesis. Considering the flowering, GCN5 and CLAVATA 1 regulate AG-WUS through direct histone acetylation modification to involve several floral organ developments synergistically, but the relationship between GCN5 and CLAVATA 1 is still unclear. However, it is unknown whether GCN5 affects seed development or germination associated traits. The images on the circle represent the different organs and developmental stages of Arabidopsis thaliana. GCN5 is indicated in the pink oval. The black arrows indicate active regulation, and the red bars indicate inhibition. The straight line represents the direct interaction, and the dashed line represents the indirect action. The histone acetylation modifications are represented with a graphic histone binding with the acetyl group (a red circle).
